Organism: Escherichia coli K-12
EC: 1.14.11.17

## Reactions catalysed
Taurine + Oxoglutaric acid + Oxygen => Sulfite + Succinic acid + Aminoacetaldehyde + Carbon dioxide
Taurine + Oxoglutaric acid + Oxygen => Sulfite + Succinic acid + Carbon dioxide + Hydrogen Ion + Aminoacetaldehyde

## Function
Involved in oxidoreductase activity. Catalyzes the conversion of taurine and alpha ketoglutarate to sulfite, aminoacetaldehyde and succinate. Required for the utilization of taurine (2-aminoethanesulfonic acid) as an alternative sulfur source. Pentane-sulfonic acid, 3- (N-morpholino)propanesulfonic acid and 1,3-dioxo-2- isoindolineethanesulfonic acid are also substrates for this enzyme.

Enzyme or complex: taurine dioxygenase (Alpha-ketoglutarate-dependent taurine dioxygenase, tauD, UniProt P37610)